Dopamine
Saimiri sciureus, Comparative Toxicogenomics Database, MeSH D004298

Interactions in context:
- SLC6A3 protein affects the transport of Dopamine (PMID 11223167)
- SLC6A3 protein mutant form results in decreased transport of Dopamine (PMID 11223167)
